# Glycylpeptide N-tetradecanoyltransferase 1 (gene NMT1, UniProt P31717, BMDBP01080)

Organism: Bos taurus
Type: enzyme
EC: 2.3.1.97
General function: Involved in glycylpeptide N-tetradecanoyltransferase ac
Specific function: Adds a myristoyl group to the N-terminal glycine residue of certain cellular and viral proteins.

## Associated metabolites
Tetradecanoyl-CoA